References for The Putative Peptide Transporter Carbon Starvation CstA (CstA) Family (TC 2.A.114)

Behr, S., L. Fried, and K. Jung. (2014). Identification of a novel nutrient-sensing histidine kinase/response regulator network in Escherichia coli. J. Bacteriol. 196: 2023-2029.
Garai, P., K. Chandra, J. Chatterjee, and D. Chakravortty. (2017). Peptide transporter YjiY influences the expression of the virulence gene mgtC to regulate biofilm formation in Salmonella. FEMS Microbiol. Lett. [Epub: Ahead of Print]
Hwang, S., D. Choe, M. Yoo, S. Cho, S.C. Kim, S. Cho, and B.K. Cho. (2018). Peptide Transporter CstA Imports Pyruvate in Escherichia coli K-12. J. Bacteriol. 200:.
Kraxenberger, T., L. Fried, S. Behr, and K. Jung. (2012). First insights into the unexplored two-component system YehU/YehT in Escherichia coli. J. Bacteriol. 194: 4272-4284.
Kristoficova, I., C. Vilhena, S. Behr, and K. Jung. (2017). BtsT - a novel and specific pyruvate/Hsymporter in. J. Bacteriol. [Epub: Ahead of Print]
Qiu, J., A. Gasperotti, N. Sisattana, M. Zacharias, and K. Jung. (2023). The LytS-type histidine kinase BtsS is a 7-transmembrane receptor that binds pyruvate. mBio e0108923. [Epub: Ahead of Print]
Rasmussen, J.J., C.S. Vegge, H. Frøkiær, R.M. Howlett, K.A. Krogfelt, D.J. Kelly, and H. Ingmer. (2013). Campylobacter jejuni carbon starvation protein A (CstA) is involved in peptide utilization, motility and agglutination, and has a role in stimulation of dendritic cells. J. Med. Microbiol. 62: 1135-1143.
Schultz, J.E. and A. Matin. (1991). Molecular and functional characterization of a carbon starvation gene of Escherichia coli. J. Mol. Biol. 218: 129-140.